Organism: Mus musculus
Source: CORUM 5.0

Subunits:
1. Grin1
2. Grin3a

Complex: NMDA receptor complex (Grin1, Grin3a)